Terikalant (INN)
KEGG drug D09757

## Properties
* Formula: C24H31NO3
* Exact mass: 381.2304
* Mol weight: 381.51

## Efficacy
* Antiarrhythmic, Potassium channel blocker

## Targets
* KCNH2
* KCNQ1
* KCNJ12

## Classification
* Target-based classification of drugs > Ion channels > Voltage-gated ion channels > Potassium channels > KCNH2
* Target-based classification of drugs > Ion channels > Voltage-gated ion channels > Potassium channels > KCNQ1
* Target-based classification of drugs > Ion channels > Voltage-gated ion channels > Inward rectifier channels (Kir) > KCNJ12

## Cross-references
* PubChem: 124490497
* ChEBI: 177845
* LigandBox: D09757
